Organism: Homo sapiens

Regulation collected from pathway and interaction resources:
1. Signalling regulators without a cited paper, each activates [this complex]: ABRAXAS1+BABAM1+BABAM2+BRCC3+UIMC1 [KEGG-MEDICUS]

Intercellular roles and location: intracellular

Target: BLM+DNA2+MRE11+NBN+RAD50+WRN
Identifier: complex of O60934_P49959_P51530_P54132_Q14191_Q92878